Organism: Mus musculus

Receptors in cell-cell communication lists:
- Sdc1 (Syndecan-1): listed by CellChatDB v2, LIANA mouse consensus, OmniPath ligrecextra; COLLAGEN signalling; ecm-receptor; KEGG: mmu04512; stimulation
- Cd44 (CD44 antigen): listed by CellChatDB v2, LIANA mouse consensus; COLLAGEN signalling; ecm-receptor; KEGG: mmu04512
- Gp6 (Platelet glycoprotein VI): listed by CellChatDB v2, LIANA mouse consensus; COLLAGEN signalling; ecm-receptor; KEGG: mmu04512
- Itga1+Itgb1: listed by CellChatDB v2, LIANA mouse consensus; COLLAGEN signalling; ecm-receptor; KEGG: mmu04512
- Itga10+Itgb1: listed by CellChatDB v2, LIANA mouse consensus; COLLAGEN signalling; ecm-receptor; KEGG: mmu04512
- Itga11+Itgb1: listed by CellChatDB v2, LIANA mouse consensus; COLLAGEN signalling; ecm-receptor; KEGG: mmu04512
- Itga2+Itgb1: listed by CellChatDB v2, LIANA mouse consensus; COLLAGEN signalling; ecm-receptor; KEGG: mmu04512
- Itga3+Itgb1: listed by CellChatDB v2, LIANA mouse consensus; COLLAGEN signalling; ecm-receptor; KEGG: mmu04512
- Itga9+Itgb1: listed by CellChatDB v2, LIANA mouse consensus; COLLAGEN signalling; ecm-receptor; KEGG: mmu04512
- Itgav+Itgb8: listed by CellChatDB v2, LIANA mouse consensus; COLLAGEN signalling; ecm-receptor; KEGG: mmu04512
- Sdc4 (Syndecan-4): listed by CellChatDB v2, OmniPath ligrecextra; COLLAGEN signalling; ecm-receptor; KEGG: mmu04512; stimulation
- A2APM2: listed by OmniPath ligrecextra; stimulation

Ligand: Col6a6
Protein name: Collagen alpha-6(VI) chain